Reverse Cholesterol Transport
Isolated low high density lipoprotein-cholesterol (HDL-C): implications of global risk reduction. Case report and systematic scientific review. Melvin R Hayden, et al. Cardiovasc Diabetol. 2005;4:1-1. PMC544835, F1

Reverse Cholesterol Transport. This figure demonstrates the process of reverse cholesterol transport. It begins in the arterial vessel wall and with the assistance of the ATP binding cassette transporter A-1 (ABCA-1) and in collaboration with the Apo A-1 protein attached to the outer shell of the nascent HDL-C lipoprotein particle free cholesterol is internalized within the HDL-C lipoprotein particle. The enzyme lecithin cholesterol acyltransferase (LCAT) esterifies free cholesterol (FC) via a lipidation process and internalizes it within the HDL-3, which matures to a larger HDL-2 lipoprotein particle. From this point in time the HDL-3 and 2 particles can enter the hepatic cycle via the Scavenger Receptor B-1 and subsequently excreted in the bile. The alternative pathway is for the larger HDL-C apoA-1 lipoprotein particles to undergo a transference of the cholesterol esters through an exchange process with triglycerides via cholesterol ester transfer protein (CETP) to the ApoB-100 lipoprotein particles and enter the liver for further metabolism via the low density lipoprotein receptor (LDLR) to be subsequently excreted in the bile.

Automatic matches of the figure's words to Homo sapiens gene names (unchecked): APOA1, ABCA1, LCAT, APOB, LDLR, CETP
